PSG3 (pregnancy specific beta-1-glycoprotein 3)
Signalling relations curated in SPIKE. Organism: Homo sapiens.

- Interacts with: ATF7IP (Y2H) [PMID 15231748]; PRKD2 (Y2H) [PMID 15231748]; SKIL (Y2H) [PMID 15231748]; TENT5A (IP) [PMID 15231748, 16713569]